# Crp regulon

Organism: Enterobacter sp. 638
Source: RegPrecise 3
Regulator type: Transcription factor
Regulation mode: activator (repressor)
Size: 327 genes in 186 operons
Method: comparative genomics reconstruction; positions are relative to the first gene's start codon

Regulated operons:
Operon folE-yeiB
  Site: TTATGTGCGCCACCTCACGCAC at -84 (score 3.9)
  folE (Ent638_2753): GTP cyclohydrolase I
  yeiB (Ent638_2752): conserved inner membrane protein
Operon crp
  Site: AAACATTACAGGCTGCAAACAT at -128 (score 2.9)
  crp (Ent638_3784): cyclic AMP receptor protein
Operon fadL
  Sites: GTAAGTGACCGATATCACACTA at -269 (score 4.2); AAAAATGATCTAGCGCAAAAAT at -247 (score 4); ATGAGTGCGACGGCTCGCATTT at -214 (score 3.7)
  fadL (Ent638_2884): Long-chain fatty acid transport protein
Operon guaB-guaA
  Site: ACATGTGAGCAGGATCAAATTT at -162 (score 4.5)
  guaB (Ent638_2999): inosine-5'-monophosphate dehydrogenase
  guaA (Ent638_2998): bifunctional GMP synthase/glutamine amidotransferase protein
Operon aaeR
  Site: ATATGTGATCTAAATCACTTTT at -37 (score 5.3)
  aaeR (Ent638_3680): LysR-family transcriptional regulator
Operon ackA-pta
  Site: TGGCATGATGTTAATCATAAAT at -96 (score 3.8)
  ackA (Ent638_2840): acetate kinase
  pta (Ent638_2841): phosphate acetyltransferase
Operon acs-yjcH-actP
  Site: TTGCGTGATCTGTCGCCCAAAT at -101 (score 4.1)
  acs (Ent638_0276): acetyl-coenzyme A synthetase
  yjcH (Ent638_0275): membrane protein
  actP (Ent638_0274): acetate permease
Operon aer
  Site: AATTGCGATCTGGATCAATTTT at -106 (score 4.5)
  aer (Ent638_3527): aerotaxis sensor receptor, senses cellular redox state or proton motive force
Operon aldA
  Site: TTTTATGAGATATCTCACAAAA at -113 (score 4.7)
  aldA (Ent638_1953): aldehyde dehydrogenase A
Operon aphA
  Site: TTTTTTGACCATTCGCTCAATT at -57 (score 3.8)
  aphA (Ent638_0259): acid phosphatase/phosphotransferase
Operon araB-araA-araD
  Site: TTATTTGCACAGCGTCACACTT at -130 (score 3.8)
  araB (Ent638_0610): L-ribulokinase
  araA (Ent638_0609): L-arabinose isomerase
  araD (Ent638_0608): L-ribulose-5-phosphate 4-epimerase
Operon araC
  Site: AAGTGTGACGCTGTGCAAATAA at -228 (score 4.4)
  araC (Ent638_0611): DNA-binding transcriptional dual regulator
Operon araE
  Sites: CGAGATGACATCGATCACATTT at -209 (score 3.7); AATTGGAATATCCATCACAGAA at -130 (score 4.1)
  araE (Ent638_3294): sugar transporter
Operon araF-araG-araH
  Site: CGGTGTGATGGCGCTCTCTTAT at -162 (score 3.7)
  araF (Ent638_2476): L-arabinose-binding periplasmic protein
  araG (Ent638_2475): L-arabinose transporter ATP-binding protein
  araH (Ent638_2474): L-arabinose transporter permease protein
Operon argE
  Site: TAGTGTATTTTTATTCACATTT at -66 (score 4.2)
  argE (Ent638_4029): acetylornithine deacetylase
Operon iciA
  Sites: CCCTGTGACCGGTGTCACATTA at -126 (score 3.9); ATTTGTGTCATAGTGCAGAATA at -48 (score 3.7)
  iciA (Ent638_3334): chromosome replication initiation inhibitor protein
Operon aroH
  Sites: AGTTATGATCGCTTTCACTCTC at -126 (score 3.6); TAAGGTGATGCCCATCACTTCC at -62 (score 3.6)
  aroH (Ent638_1743): phospho-2-dehydro-3-deoxyheptonate aldolase
Operon ascF-ascB
  Sites: CAAAGTGATCGTTATCACGAAT at -128 (score 4.4); TTTTGTGAAACCGGTTTCCTAT at -54 (score 3.7)
  ascF (Ent638_3188): hypothetical protein
  ascB (Ent638_3189): 6-phospho-beta-glucosidase
Operon aspA-dcuA
  Site: AGCGGTGATTCATTTCACAGAT at -205 (score 4.1)
  aspA (Ent638_0326): aspartate ammonia-lyase
  dcuA (Ent638_0325): anaerobic C-4-dicarboxylate symporter
Operon astC-astA-astD-astB-astE
  Site: AATTTCGCGAGCGATCACAAAT at -274 (score 3.7)
  astC (Ent638_1696): bifunctional succinylornithine transaminase/acetylornithine transaminase
  astA (Ent638_1697): arginine succinyltransferase
  astD (Ent638_1698): succinylglutamic semialdehyde dehydrogenase
  astB (Ent638_1699): succinylarginine dihydrolase
  astE (Ent638_1700): succinylglutamate desuccinylase
Operon atpI-atpB-atpE-atpF-atpH-atpA-atpG-atpD-atpC
  Site: TTTTGTGATCTCGTGCACGCTT at -261 (score 4.8)
  atpI (Ent638_4125): ATP synthase subunit I
  atpB (Ent638_4126): ATP synthase subunit A
  atpE (Ent638_4127): ATP synthase subunit C
  atpF (Ent638_4128): ATP synthase subunit B
  atpH (Ent638_4129): ATP synthase subunit D
  atpA (Ent638_4130): ATP synthase subunit A
  atpG (Ent638_4131): ATP synthase subunit C
  atpD (Ent638_4132): ATP synthase subunit B
  atpC (Ent638_4133): ATP synthase epsilon subunit
Operon bax
  Sites: ATGAGTGATCTCGCGCAAAATT at -219 (score 4.2); ATCTGCGATATCGCACACAATT at -189 (score 4.1); ATTTGAGATTCCGCTCTCAATT at -72 (score 4.3)
  bax (Ent638_0151): hypothetical protein
Operon arbG
  Site: GATCACGATCTAAATCACATTT at -153 (score 3.9)
  arbG (Ent638_2741): transcriptional antiterminator, BglG
Operon cdd
  Sites: ATTTGCGATGCGTCGCGCAATT at -127 (score 4.2); TAATGAGAACTGGATCACATAT at -77 (score 4.9)
  cdd (Ent638_2746): cytidine deaminase
Operon cfa
  Site: TTCCGTGAGACTTCTCACAAAC at -79 (score 4)
  cfa (Ent638_1786): cyclopropane fatty acyl phospholipid synthase
Operon chbB-chbC-chbA-chbR-chbF-chbG
  Site: AATTTTGATTAACCGCGAATTA at -129 (score 3.9)
  chbB (Ent638_1706): N,N'-diacetylchitobiose-specific PTS system , EIIB component
  chbC (Ent638_1707): N,N'-diacetylchitobiose-specific PTS system , EIIC component
  chbA (Ent638_1708): N,N'-diacetylchitobiose-specific PTS system transporter subunit IIA
  chbR (Ent638_1709): DNA-binding transcriptional dual regulator
  chbF (Ent638_1710): 6-phospho-beta-glucosidase (cellobiose-6-phosphate hydrolase)
  chbG (Ent638_1711): hypothetical protein
Operon citA-citB
  Site: TTATGTGAGGAACGGCATATTA at -292 (score 4.1)
  citA (Ent638_3378): signal transduction histidine kinase regulating citrate/malate metabolism
  citB (Ent638_3379): response regulator receiver and unknown domain protein
Operon CKO_05006-CKO_05007-CKO_05008-tkrA
  Site: CTTCGTGATGGCGATCATAAAT at -97 (score 4.4)
  CKO_05006 (Ent638_0170): Xylose isomerase domain protein TIM barrel
  CKO_05007 (Ent638_0169): PfkB domain protein
  CKO_05008 (Ent638_0168): major facilitator superfamily MFS_1
  tkrA (Ent638_0167): 2-hydroxyacid dehydrogenase
Operon clpS-clpA
  Sites: ATTTTTGAAGCAGTTAACGCTA at -161 (score 3.9); GAATGTGACAGATATCGCGGAT at -132 (score 3.8)
  clpS (Ent638_1398): ATP-dependent Clp protease adaptor protein
  clpA (Ent638_1399): ATP-dependent CLP protease ATP-binding subunit
Operon cpdB
  Site: TTTTGTGGCTTGGATCGAAAAA at -34 (score 4)
  cpdB (Ent638_0392): 2',3'-cyclic-nucleotide 2'-phosphodiesterase precursor
Operon cspD
  Sites: ATCCGCGATATCTGTCACATTC at -209 (score 3.8); TAGCGTTAACTGCTTCAAAAAT at -180 (score 3.9)
  cspD (Ent638_1397): cold shock-like protein
Operon cspE
  Site: TAACGCGACTTTTGTCACTTTT at -114 (score 3.8)
  cspE (Ent638_1159): cold shock protein E
Operon cstA2-ybdD
  Site: TAAAGTGATCCGCTTAACACAG at -138 (score 4.3)
  cstA2 (Ent638_1130): carbon starvation protein
  ybdD (Ent638_1131): hypothetical protein
Operon cycA2
  Site: TTTTGTGAGCTGTTTTGCATTG at -201 (score 4.2)
  cycA2 (Ent638_0378): D-alanine/D-serine/glycine permease
Operon cysQ
  Site: TTTTTCGATCCAAGCCACAAAA at -167 (score 3.9)
  cysQ (Ent638_0393): PAPS (adenosine 3'-phosphate 5'-phosphosulfate) 3'(2'),5'-bisphosphate nucleotidase
Operon dadA-dadX
  Site: AGGTGTGAGGTAAGTCACCATA at -107 (score 4.3)
  dadA (Ent638_2363): D-amino acid dehydrogenase small subunit
  dadX (Ent638_2362): alanine racemase
Operon deaD
  Sites: TCTTATGATTGCCATCACCTTA at -154 (score 4.1); TACTTTGAGCCGGTTCACACTT at -99 (score 4.4)
  deaD (Ent638_3599): ATP-independent RNA helicase
Operon deoC-deoA-deoB-deoD
  Sites: AAATTTGAAGTGGATCTCATTA at -151 (score 4.6); AACTGTGATGAATGTCGAAGTG at -98 (score 3.7)
  deoC (Ent638_0541): 2-deoxyribose-5-phosphate aldolase
  deoA (Ent638_0542): thymidine phosphorylase
  deoB (Ent638_0543): phosphopentomutase
  deoD (Ent638_0544): purine nucleoside phosphorylase
Operon dgoR-dgoK-dgoA2-dgoA1-dgoT
  Site: TTTTGTGATCCAGATTGTAGTA at -154 (score 4.2)
  dgoR (Ent638_0006): GntR domain protein
  dgoK (Ent638_0007): 2-dehydro-3-deoxygalactonokinase
  dgoA2 (Ent638_0008): 2-dehydro-3-deoxy-6-phosphogalactonate aldolase
  dgoA1 (Ent638_0009): Mandelate racemase/muconate lactonizing enzyme, N-terminal domain protein
  dgoT (Ent638_0010): D-galactonate transport
Operon dusB-fis
  Site: AAATGGGACCCAGATCGCAAAG at -299 (score 4.1)
  dusB (Ent638_3699): tRNA-dihydrouridine synthase B
  fis (Ent638_3700): DNA-binding protein Fis
Operon epd-pgk
  Site: AAATGTGACGCAAGTCATATAG at -215 (score 4.5)
  epd (Ent638_3340): D-erythrose 4-phosphate dehydrogenase
  pgk (Ent638_3339): phosphoglycerate kinase
Operon CKO_01286
  Sites: TTTTTTGATCAAAATCAGCATC at -125 (score 3.7); AATTGTGAACAACATCACGCTC at -69 (score 4.3)
  CKO_01286 (Ent638_2329): hypothetical protein
Operon exuT
  Sites: TTTCGTGAGTTAGATCAATAAA at -261 (score 4.2); TTTTGTGATGTCACTCACCTTT at -139 (score 5.2)
  exuT (Ent638_3547): Hexuronate transporter
Operon fadH
  Site: ATCTTTGAATCCCATCACATTC at -111 (score 3.9)
  fadH (Ent638_3539): 2,4-dienoyl-CoA reductase [NADPH] (2,4-dienoyl coenzyme A reductase)
Operon fadR
  Site: CTGTGTAATGGAAATCTCACTA at -21 (score 3.8)
  fadR (Ent638_2365): fatty acid metabolism regulator
Operon flhD-flhC
  Site: TTTTGTGATCTAGGTCACACTT at -285 (score 5.5)
  flhD (Ent638_2470): DNA-binding transcriptional dual regulator with FlhC
  flhC (Ent638_2469): DNA-binding transcriptional dual regulator with FlhD
Operon focA-pflB
  Site: AGATATGATCTATATCAATTTC at -78 (score 3.8)
  focA (Ent638_1424): formate transporter
  pflB (Ent638_1423): formate acetyltransferase
Operon fruB-fruK-fruA
  Site: AAATGTGCTGCACTTCTAAATT at -178 (score 4.3)
  fruB (Ent638_2763): PTS system, fructose-specific IIA/FPr component
  fruK (Ent638_2762): 1-phosphofructokinase
  fruA (Ent638_2761): PTS system, fructose-specific IIBC component
Operon fsr
  Site: AATTGCGACTTTCCTCAAATCT at -92 (score 4)
  fsr (Ent638_0958): fosmidomycin resistance protein
Operon fxsA
  Site: ATCTGTGAAATGAATCACCGCT at -151 (score 3.8)
  fxsA (Ent638_0327): suppressor of F plamsid exlusion of phage T7
Operon galP
  Sites: TATTGGGATGCACATCAACTCT at -171 (score 3.9); TAGTGTAACCGATTACACCAAT at -102 (score 3.7); CAATGTGATTTATCTCACATAT at -84 (score 5.3)
  galP (Ent638_3347): sugar transporter
Operon gapA-yeaD
  Site: AATTGTGATCTTTCTCACATAT at -225 (score 5.7)
  gapA (Ent638_1675): glyceraldehyde-3-phosphate dehydrogenase
  yeaD (Ent638_1674): Aldose 1-epimerase
Operon garD
  Site: AGGGGTGATCTTGATCACATTT at -143 (score 4.7)
  garD (Ent638_3570): D-galactarate dehydratase
Operon garP-garL-garR-garK
  Site: AAATGTGATCAAGATCACCCCT at -291 (score 4.7)
  garP (Ent638_3569): d-galactonate transporter
  garL (Ent638_3568): alpha-dehydro-beta-deoxy-D-glucarate aldolase
  garR (Ent638_3567): tartronate semialdehyde reductase
  garK (Ent638_3566): glycerate kinase I
Operon CKO_02295
  Site: TTTTGTGCAAGCTTTCTCATAA at -122 (score 4.1)
  CKO_02295 (Ent638_1314): hypothetical protein
Operon glk
  Site: TTCTGTGACGAAGATCGATTAT at -116 (score 3.8)
  glk (Ent638_2921): glucokinase
Operon glpA-glpB-glpC
  Site: TACTGTGAATCAACGCACAGAT at -163 (score 4.1)
  glpA (Ent638_2805): sn-glycerol-3-phosphate dehydrogenase subunit A
  glpB (Ent638_2806): Glycerol-3-phosphate dehydrogenase subunit B
  glpC (Ent638_2807): anaerobic glycerol-3-phosphate dehydrogenase subunit C
Operon glpD
  Sites: TTATGTTATCTCTATCACTCAA at -116 (score 4.4); TATTATGAGCGATATCGAACAT at -55 (score 4)
  glpD (Ent638_3835): glycerol-3-phosphate dehydrogenase
Operon glpE-glpG-glpR2
  Sites: ATGTTCGATATCGCTCATAATA at -257 (score 3.8); TTGAGTGATAGAGATAACATAA at -196 (score 4.6)
  glpE (Ent638_3834): thiosulfate sulfurtransferase
  glpG (Ent638_3833): predicted intramembrane serine protease
  glpR2 (Ent638_3832): DNA-binding transcriptional repressor
Operon glpF-glpK-glpX
  Sites: TGAAATGATTCAGCTCACATTT at -213 (score 4.4); TTTATTGACACAGCACACACAT at -147 (score 3.8)
  glpF (Ent638_4046): facilitator for glycerol uptake
  glpK (Ent638_4047): glycerol kinase
  glpX (Ent638_4048): fructose 1,6-bisphosphatase II
Operon glpT
  Sites: TTGTTTGATTTCGAACATAATC at -201 (score 3.6); AAGCGTGATCTCATGCGCTTAT at -161 (score 3.8); ATCTGTGCGTTGATTCACAGTA at -111 (score 4)
  glpT (Ent638_2804): glycerol-3-phosphate transporter
Operon glnH2-gltJ-gltK-gltL
  Site: AAATGTTAACAAGCTTGCATAA at -106 (score 3.8)
  glnH2 (Ent638_1182): glutamate and aspartate transporter subunit
  gltJ (Ent638_1181): glutamate/aspartate ABC transporter, permease protein
  gltK (Ent638_1180): glutamate/aspartate ABC transporter, permease protein
  gltL (Ent638_1179): ABC transporter-related protein
Operon gnd
  Site: CAGTGTGACATAGATCAGCAAA at -116 (score 4)
  gnd (Ent638_2642): 6-phosphogluconate dehydrogenase
Operon gntK-gntU
  Site: AAGTTTGAACTAGCTCACACTT at -120 (score 4.6)
  gntK (Ent638_3845): gluconate kinase 1
  gntU (Ent638_3844): Low-affinity gluconate transporter (Gluconate permease)
Operon gltB-gltD
  Site: GATAGTGAGTCAGATCACACTC at -298 (score 3.9)
  gltB (Ent638_3656): glutamate synthase, large subunit
  gltD (Ent638_3657): glutamate synthase, small subunit
Operon hemC-hemD-hemX-hemY
  Site: AAACGTGATCAATCTAACACCT at -211 (score 4.2)
  hemC (Ent638_3987): porphobilinogen deaminase
  hemD (Ent638_3988): uroporphyrinogen-III synthase
  hemX (Ent638_3989): uroporphyrinogen III methylase
  hemY (Ent638_3990): HemY protein
Operon hpt
  Sites: AATTTTGATAGCAATTAATTAT at -180 (score 3.6); AAGTGTGATCGGAATCACAAAT at -148 (score 5.4)
  hpt (Ent638_0673): hypoxanthine phosphoribosyltransferase
Operon hutU-hutH
  Site: AAGCGTGATAGCTAACGCAATA at -120 (score 4)
  hutU (Ent638_1263): urocanate hydratase
  hutH (Ent638_1264): histidine ammonia-lyase
Operon CKO_02295
  Site: TTTTGTGCAAGCTTTCTCATAA at -122 (score 4.1)
  CKO_02295 (Ent638_1314): hypothetical protein
Operon lacZ
  Site: TTTTGTGATCGACTTCGCTTTG at -100 (score 4.4)
  lacZ (Ent638_0928): beta-D-galactosidase
Operon lpp
  Site: TTGTGTAATACTTGTAACGCTA at -56 (score 3.6)
  lpp (Ent638_1767): major outer membrane lipoprotein
Operon maa
  Site: TGCTGTGACTCTGATCACATCA at -98 (score 4.3)
  maa (Ent638_0939): maltose O-acetyltransferase
Operon maeB
  Site: ATACATGACGTACTTAACAAAA at -231 (score 4.1)
  maeB (Ent638_2958): malic enzyme
Operon malP-malQ
  Site: AAGAGTGGCCTTGATCACACTT at -140 (score 4)
  malP (Ent638_3830): maltodextrin phosphorylase
  malQ (Ent638_3829): 4-alpha-glucanotransferase
Operon malS
  Sites: AATTGAGAGCGGAATCTCAAAT at -264 (score 4.2); AATTGTGTGCGATATCGCAGAT at -147 (score 4.1); AATTTTGCGCGAGATCACTCAT at -117 (score 3.8)
  malS (Ent638_0150): periplasmic alpha-amylase precursor
Operon malT
  Site: AATTGTGACAGAGTGCAAATTA at -142 (score 4.6)
  malT (Ent638_3831): transcriptional regulator MalT
Operon malX-malY
  Site: GAATGTGATTCAGAGCGCACTA at -96 (score 4.2)
  malX (Ent638_1827): PTS family enzyme IIC/enzyme IIB
  malY (Ent638_1826): aminotransferase class I and II
Operon manX-manY-manZ-yobD
  Site: ATTACGGATCTTCATCACATAA at -166 (score 3.8)
  manX (Ent638_2386): PTS enzyme IIAB, mannose-specific
  manY (Ent638_2387): PTS system, mannose/fructose/sorbose family, IIC subunit
  manZ (Ent638_2388): PTS enzyme IID, mannose-specific
  yobD (Ent638_2389): hypothetical protein
Operon mglB-mglA-mglC
  Site: ATCTGTGAGTAAATTCACAGTA at -271 (score 4.4)
  mglB (Ent638_2750): Galactose/methyl galactoside ABC transport system, D-galactose-binding periplasmic protein MglB (TC 3.A.1.2.3)
  mglA (Ent638_2749): Galactose/methyl galactoside ABC transport system, ATP-binding protein MglA (EC 3.6.3.17)
  mglC (Ent638_2748): Galactose/methyl galactoside ABC transport system, permease protein MglC (TC 3.A.1.2.3)
Operon nagB-nagA-nagC-nagD
  Sites: AAAATTAATTCGTATCGCAAAT at -218 (score 3.8); TTTTGTGAGTTTTGTCACCAAA at -184 (score 4.6)
  nagB (Ent638_1193): Glucosamine-6-phosphate deaminase (EC 3.5.99.6)
  nagA (Ent638_1192): N-acetylglucosamine-6-phosphate deacetylase (EC 3.5.1.25)
  nagC (Ent638_1191): N-acetylglucosamine-6P-responsive transcriptional repressor NagC, ROK family
  nagD (Ent638_1190): Phosphatase NagD predicted to act in N-acetylglucosamine utilization subsystem
Operon nagE
  Sites: TTTGGTGACAAAACTCACAAAA at -162 (score 4.4); ATTTGCGATACGAATTAATTTT at -128 (score 3.6)
  nagE (Ent638_1194): PTS system, N-acetylglucosamine-specific IIA component (EC 2.7.1.69) / PTS system, N-acetylglucosamine-specific IIB component (EC 2.7.1.69) / PTS system, N-acetylglucosamine-specific IIC component (EC 2.7.1.69)
Operon nanA-nanT-yhcI-yhcH
  Site: TTTAGTGAAGCAGATCGCATTA at -112 (score 4.6)
  nanA (Ent638_3661): N-acetylneuraminate lyase (EC 4.1.3.3)
  nanT (Ent638_3660): Sialic acid transporter (permease) NanT
  yhcI (Ent638_3659): N-acetylmannosamine kinase (EC 2.7.1.60)
  yhcH (Ent638_3658): Putative sugar isomerase involved in processing of exogenous sialic acid
Operon ndh
  Site: AAACTTGATTCATATCAATTTT at -153 (score 4)
  ndh (Ent638_1624): NADH dehydrogenase (EC 1.6.99.3)
Operon nudE
  Site: AACCGTGCGTCATATCGCACAA at -55 (score 3.6)
  nudE (Ent638_3810): ADP compounds hydrolase NudE (EC 3.6.1.-)
Operon nupC
  Sites: TTTTGTGAAGCGTAGCACACAA at -189 (score 4.7); AAATGTATGGTTGATCACTATT at -133 (score 3.6); TAGTGTGGTCTTGATCTCGTTT at -84 (score 4.1)
  nupC (Ent638_2927): Nucleoside permease NupC
Operon nupG
  Sites: AAACGTTATTTGCATCACAATC at -163 (score 4.5); TTTTTTGCGGGAGGTAACAAAA at -114 (score 3.7)
  nupG (Ent638_3369): Nucleoside permease NupG
Operon ompA
  Site: ATGCCTGACGGAGTTCACACTT at -189 (score 4)
  ompA (Ent638_1469): outer membrane protein A
Operon ompF
  Site: AAATTTGAGGTGGTTCACAAAG at -245 (score 4.6)
  ompF (Ent638_1448): Outer membrane protein F precursor
Operon ompR-envZ
  Site: TTATGTGATGAAATGTGCAGAT at -147 (score 3.9)
  ompR (Ent638_3818): Two-component system response regulator OmpR
  envZ (Ent638_3817): osmolarity sensor protein
Operon ompW
  Site: AAAATTAATCTGGATCAACAAA at -121 (score 3.7)
  ompW (Ent638_2283): outer membrane protein W
Operon osmY
  Site: AATTGTGATCTATATTTAACTC at -169 (score 4)
  osmY (Ent638_0535): Osmotically inducible protein OsmY
Operon pck
  Site: GTATGCGATTACATTCACATTA at -241 (score 4.1)
  pck (Ent638_3816): Phosphoenolpyruvate carboxykinase [ATP] (EC 4.1.1.49)
Operon pepT
  Site: AAAAGTGACCTGACGCAATATT at -31 (score 3.6)
  pepT (Ent638_1640): peptidase T
Operon pldB-yigL
  Site: TTTTGTGATGCGTCACGAAAAA at -56 (score 4.3)
  pldB (Ent638_3971): Lysophospholipase L2 (EC 3.1.1.5)
  yigL (Ent638_3970): Hydrolase (HAD superfamily)
Operon ppiA
  Site: CAATGTGATCTAAGTCACTTTT at -161 (score 4.7)
  ppiA (Ent638_3790): Peptidyl-prolyl cis-trans isomerase ppiA precursor (EC 5.2.1.8)
Operon fsaB-gldA
  Site: ACGCATGATCCCCATCACATTC at -214 (score 3.7)
  fsaB (Ent638_4030): fructose 6-phosphate aldolase 2
  gldA (Ent638_4031): Glycerol dehydrogenase (EC 1.1.1.6)
Operon ptsG
  Site: AAACGTGATAGCCGTCAAACAA at -155 (score 4.4)
  ptsG (Ent638_1616): PTS system, glucose-specific IIB component (EC 2.7.1.69) / PTS system, glucose-specific IIC component (EC 2.7.1.69)
Operon ptsH-ptsI-crr
  Sites: TTTTGTGGTCCACTTCAAACTT at -271 (score 4.4); TTTTATGATTTGGTTCAAGTCT at -144 (score 4)
  ptsH (Ent638_2943): PTS system phosphocarrier protein
  ptsI (Ent638_2944): Phosphoenolpyruvate-protein phosphotransferase of PTS system (EC 2.7.3.9)
  crr (Ent638_2945): PTS system, glucose-specific IIA component (EC 2.7.1.69)
Operon putP
  Site: TTTTATGCGGCACTTAACACTT at -249 (score 3.7)
  putP (Ent638_1542): Proline/sodium symporter PutP (TC 2.A.21.2.1)
Operon rcsA
  Site: TGTTTTTATGCCCTTCACAATA at -206 (score 4.3)
  rcsA (Ent638_2542): Colanic acid capsular biosynthesis activation accesory protein RcsA, co-regulator with RcsB
Operon rhaB-rhaA-rhaD
  Site: AACTGTGAACTCCCTCACGTTC at -129 (score 4.2)
  rhaB (Ent638_4067): rhamnulokinase
  rhaA (Ent638_4068): L-rhamnose isomerase
  rhaD (Ent638_4069): rhamnulose-1-phosphate aldolase
Operon rhaS-rhaR
  Site: GAACGTGAGGGAGTTCACAGTT at -194 (score 4.2)
  rhaS (Ent638_4066): L-rhamnose operon regulatory protein RhaS
  rhaR (Ent638_4065): L-rhamnose operon transcriptional activator RhaR
Operon rnk
  Sites: AAATCTGAGAACGATCACGTTT at -187 (score 4.1); GAATGTGACATTCATCACTTCA at -140 (score 3.8)
  rnk (Ent638_1148): Regulator of nucleoside diphosphate kinase
Operon sdaC-sdaB
  Site: ATTTGGGATCAGGATCACTGAT at -176 (score 4.1)
  sdaC (Ent638_3249): Serine transporter
  sdaB (Ent638_3250): L-serine dehydratase 1
Operon sdhC-sdhD-sdhA-sdhB
  Site: TATCGTGACTGTGATCACTGTT at -295 (score 4.2)
  sdhC (Ent638_1222): Succinate dehydrogenase cytochrome b-556 subunit
  sdhD (Ent638_1223): Succinate dehydrogenase hydrophobic membrane anchor protein
  sdhA (Ent638_1224): Succinate dehydrogenase flavoprotein subunit (EC 1.3.99.1)
  sdhB (Ent638_1225): Succinate dehydrogenase iron-sulfur protein (EC 1.3.99.1)
Operon serA
  Site: TTCGGTGACTTGTATCACGTTT at -215 (score 4.1)
  serA (Ent638_3332): D-3-phosphoglycerate dehydrogenase
Operon setB
  Site: AATTTAGAAGTGCAGCACATTT at -208 (score 3.9)
  setB (Ent638_2764): Sugar efflux transporter B
Operon sodA
  Site: CCGCGTGAGCAGACTCACAATT at -160 (score 3.6)
  sodA (Ent638_4063): Manganese superoxide dismutase (EC 1.15.1.1)
Operon spr
  Site: AATCGCTTTGTCTATCACAATT at -250 (score 3.6)
  spr (Ent638_2771): predicted peptidase, outer membrane lipoprotein
Operon CKO_00488
  Sites: AGCTGCGATCAAGATCACAAAG at -178 (score 4.1); AATTGTGATAGCGCTATCAAAT at -129 (score 4.6)
  CKO_00488 (Ent638_2847): LacI-family transcriptional regulator
Operon CKO_03591-CKO_03590-CKO_03589-CKO_03588-CKO_03587-CKO_03586-CKO_03585-CKO_03584
  Sites: AAACCTTATCCGCGTCACACTT at -265 (score 3.8); TAGCGTGATATTCATCACGCAA at -189 (score 4.6)
  CKO_03591 (Ent638_0424): hypothetical protein
  CKO_03590 (Ent638_0425): putative cytoplasmic protein
  CKO_03589 (Ent638_0426): putative cytoplasmic protein
  CKO_03588 (Ent638_0427): putative inner membrane protein
  CKO_03587 (Ent638_0428): putative inner membrane protein
  CKO_03586 (Ent638_0429): dihydroorotase
  CKO_03585 (Ent638_0430): hypothetical protein
  CKO_03584 (Ent638_0431): hypothetical protein
Operon talA-tktB
  Sites: ATTTGTTATCAATTTATAACAA at -152 (score 3.6); TTTTGTTAAGTACGTCATGTAT at -83 (score 3.9)
  talA (Ent638_2959): Transaldolase (EC 2.2.1.2)
  tktB (Ent638_2960): Transketolase (EC 2.2.1.1)
Operon tdcA-tdcB-tdcC-tdcD-tdcE-yhaR
  Site: ATTTGTGAGTAACAGCACATCC at -82 (score 3.9)
  tdcA (Ent638_3565): Threonine catabolic operon transcriptional activator TdcA
  tdcB (Ent638_3564): Threonine dehydratase, catabolic (EC 4.3.1.19)
  tdcC (Ent638_3563): L-threonine/L-serine permease
  tdcD (Ent638_3562): Propionate kinase (EC 2.7.2.15) / Acetate kinase (EC 2.7.2.1)
  tdcE (Ent638_3561): 2-ketobutyrate formate-lyase (EC 2.3.1.-) / Pyruvate formate-lyase (EC 2.3.1.54)
  yhaR (Ent638_3560): Hypothetical protein TdcF in cluster with anaerobic degradation of L-threonine to propionate
Operon tesB
  Site: AAGTGTGGCACATATCACTTAT at -131 (score 4)
  tesB (Ent638_0920): Acyl-CoA thioesterase II (EC 3.1.2.-)
Operon thrA-thrB-thrC
  Site: AATTGTGATCAAATTAGAAATT at -252 (score 4.4)
  thrA (Ent638_0564): Aspartokinase (EC 2.7.2.4) / Homoserine dehydrogenase (EC 1.1.1.3)
  thrB (Ent638_0565): Homoserine kinase (EC 2.7.1.39)
  thrC (Ent638_0566): Threonine synthase (EC 4.2.3.1)
Operon treB-treC
  Site: TATTGTGATCTTCACCCGATTT at -106 (score 4)
  treB (Ent638_0439): PTS system, trehalose-specific IIB component (EC 2.7.1.69) / PTS system, trehalose-specific IIC component (EC 2.7.1.69)
  treC (Ent638_0438): Trehalose-6-phosphate hydrolase (EC 3.2.1.93)
Operon tsx
  Site: ATATGTGAAACAACACATATTT at -124 (score 4.1)
  tsx (Ent638_0879): Nucleoside-specific channel-forming protein Tsx precursor
Operon udp
  Site: TAGTGTGATGCATGTCACTATT at -143 (score 4.7)
  udp (Ent638_3962): Uridine phosphorylase (EC 2.4.2.3)
Operon ushA
  Site: AGATTTGAGGAAAGTCGCAATT at -95 (score 3.9)
  ushA (Ent638_0959): UDP-sugar hydrolase (EC 3.6.1.45); 5'-nucleotidase (EC 3.1.3.5)
Operon uspA3
  Site: AAAGTCGATCGGGTTCACGTTT at -195 (score 3.8)
  uspA3 (Ent638_3909): Universal stress protein A
Operon uxaC-uxaA
  Sites: AAAGGTGAGTGACATCACAAAA at -231 (score 4.6); TTTATTGATCTAACTCACGAAA at -109 (score 4.4)
  uxaC (Ent638_3546): Uronate isomerase (EC 5.3.1.12)
  uxaA (Ent638_3545): Altronate hydrolase (EC 4.2.1.7)
Operon uxuA
  Site: TTCTGTGAGTTGGATCAATCAA at -116 (score 3.9)
  uxuA (Ent638_2767): Mannonate dehydratase (EC 4.2.1.8)
Operon xylA-xylB
  Sites: ATTTATGACCGTGATCTGATTT at -231 (score 3.8); TTTTGGGAGCCAGCGCACGTTT at -135 (score 3.9)
  xylA (Ent638_0156): Xylose isomerase (EC 5.3.1.5)
  xylB (Ent638_0157): Xylulose kinase (EC 2.7.1.17)
Operon xylF-xylG-xylH-xylR
  Site: AAACGTGCGCTGGCTCCCAAAA at -264 (score 3.9)
  xylF (Ent638_0155): Xylose ABC transporter, periplasmic xylose-binding protein XylF
  xylG (Ent638_0154): D-xylose transport ATP-binding protein XylG
  xylH (Ent638_0153): Xylose ABC transporter, permease protein XylH
  xylR (Ent638_0152): Xylose activator XylR (AraC family)
Operon yadI
  Site: TTTCTTGACTGCTATCACCGTA at -68 (score 3.8)
  yadI (Ent638_0677): predicted PTS Enzyme IIA
Operon ybaY
  Site: ATAAGTGATATGTGCCACACTT at -96 (score 4.3)
  ybaY (Ent638_0921): Glycoprotein-polysaccharide metabolism
Operon ybeD-lipB
  Site: AAGTGTGATTTCCATCCCCATA at -90 (score 4.4)
  ybeD (Ent638_1166): hypothetical protein
  lipB (Ent638_1165): Octanoate-[acyl-carrier-protein]-protein-N-octanoyltransferase
Operon ybhP-ybhO-ybhN
  Site: TTTTGTGACGCCGACTACACTT at -57 (score 4.2)
  ybhP (Ent638_1281): hypothetical protein
  ybhO (Ent638_1280): Cardiolipin synthetase (EC 2.7.8.-)
  ybhN (Ent638_1279): hypothetical protein
Operon ybhQ
  Site: AAGTGTAGTCGGCGTCACAAAA at -98 (score 3.9)
  ybhQ (Ent638_1282): putative inner membrane protein
Operon ybiH-ybhG-ybhF-ybhS-ybhR
  Site: TTTTGTGACACGGCGCATAAAA at -126 (score 4.4)
  ybiH (Ent638_1287): putative transcriptional regulator
  ybhG (Ent638_1286): hypothetical protein
  ybhF (Ent638_1285): ABC transporter-related protein
  ybhS (Ent638_1284): ABC-2 type transporter
  ybhR (Ent638_1283): ABC-2 type transporter
Operon ybiS
  Site: AAATGTGATTTCGTACACATCT at -119 (score 4.7)
  ybiS (Ent638_1310): hypothetical protein
Operon ybiT
  Site: AGATGTGTACGAAATCACATTT at -125 (score 4.4)
  ybiT (Ent638_1311): ABC transporter ATP-binding protein
Operon ycfQ
  Site: AGATGTGATCTGCATCACACGT at -174 (score 4.6)
  ycfQ (Ent638_1626): hypothetical protein
Operon ycfR
  Site: ACGTGTGATGCAGATCACATCT at -91 (score 4.7)
  ycfR (Ent638_1627): hypothetical protein
Operon ycgB
  Site: TATGGTGACTTACCTCACACCT at -236 (score 4.2)
  ycgB (Ent638_2364): hypothetical protein
Operon ychE
  Site: AAACATGATCTGAATCAATTTA at -256 (score 4)
  ychE (Ent638_2303): putative channel protein
Operon ychH
  Sites: TGTTGTGACGAGAGTCATTAAT at -119 (score 3.7); TAATGTGATCATTCACGCAACT at -101 (score 4)
  ychH (Ent638_2343): membrane protein
Operon ydcI
  Site: TTTTGCTATCAGGTTATCAAAA at -71 (score 3.6)
  ydcI (Ent638_1964): putative transcriptional regulators, LysR family
Operon sotB
  Site: TTTTGAGATCTGCGTCACATAA at -95 (score 4.9)
  sotB (Ent638_2000): Probable sugar efflux transporter
Operon ydgD
  Site: TATTTTAATAGGGTTCACTTTT at -53 (score 4.1)
  ydgD (Ent638_1914): hypothetical protein
Operon ydhD
  Site: TGAAGCGCTTTTGCTCACACTA at -186 (score 3.6)
  ydhD (Ent638_1793): hypothetical protein
Operon ydhP
  Site: TTTTGTGATTGCTGTCATGCTT at -73 (score 4.3)
  ydhP (Ent638_1790): hypothetical protein
Operon msrB-b1777
  Site: ATATGTGAGAAAGATCACAATT at -137 (score 5.2)
  msrB (Ent638_1676): methionine sulfoxide reductase B
  b1777 (Ent638_1677): conserved hypothetical protein
Operon yeaQ
  Sites: CAATGTGAGCAATGTCGTACTA at -245 (score 3.7); CACTGTGATACCTATCACAAAT at -101 (score 4.8)
  yeaQ (Ent638_1658): Transglycosylase associated protein
Operon yegH
  Site: AAGTGTGACAAATGTCATATAA at -42 (score 4.4)
  yegH (Ent638_2677): putative membrane protein
Operon yfeO
  Site: ATAATCGATCTTCGTCACAGAA at -111 (score 3.7)
  yfeO (Ent638_2922): Chloride channel protein
Operon yffB-dapE
  Sites: TTATGTGACCAATAGCAATATT at -254 (score 4); ATATGTTATGTTTTGCCAAATA at -77 (score 3.6)
  yffB (Ent638_2966): FIG138056: a glutathione-dependent thiol reductase
  dapE (Ent638_2967): N-succinyl-L,L-diaminopimelate desuccinylase (EC 3.5.1.18)
Operon raiA
  Site: ATGTGTGATTTAGATCACACAT at -81 (score 5.4)
  raiA (Ent638_3076): stationary phase translation inhibitor and ribosome stability factor
Operon yhcN
  Site: TTTTGTGATGAGGGTCACGAAA at -58 (score 5)
  yhcN (Ent638_3673): hypothetical protein
Operon yhcR-aaeA-aaeB
  Site: AAAAGTGATTTAGATCACATAT at -165 (score 5.4)
  yhcR (Ent638_3679): hypothetical protein
  aaeA (Ent638_3678): p-hydroxybenzoic acid efflux system component
  aaeB (Ent638_3677): p-hydroxybenzoic acid efflux system component
Operon yhfC
  Site: AAAAGTGACTTAGATCACATTG at -206 (score 4.8)
  yhfC (Ent638_3791): Predicted purine nucleoside transporter, MFS superfamily
Operon yhjE
  Site: AACTGTGAAGCATTTCATAGAA at -155 (score 4.2)
  yhjE (Ent638_3920): Inner membrane metabolite transport protein YhjE
Operon uraA1
  Site: CAAAATGATTCTTCGCACATAT at -169 (score 3.7)
  uraA1 (Ent638_0073): Xanthine permease
Operon yicG
  Site: AATCGTGATATGTTCTGCAAAA at -55 (score 3.9)
  yicG (Ent638_0094): Putative inner membrane protein
Operon yjcB
  Site: AAACGTGATATAGTTCACACAT at -82 (score 5.3)
  yjcB (Ent638_0263): hypothetical protein
Operon yjjI-yjjW
  Site: TAATGAGATCCACTTCAAATTT at -133 (score 4.7)
  yjjI (Ent638_0540): hypothetical protein
  yjjW (Ent638_0539): predicted pyruvate formate lyase activating enzyme
Operon yjtD
  Site: TATGTTGAGGTGGATCACACTT at -54 (score 4.3)
  yjtD (Ent638_0563): RNA methyltransferase, TrmH family, group 1
Operon mlc
  Site: AAATGTGCGGTAAATCACAAGG at -107 (score 3.8)
  mlc (Ent638_1919): ROK family transcriptional regulatory protein
Operon yohJ-yohK
  Site: TGATGTGATCCGTAGCACGTTT at -68 (score 4.7)
  yohJ (Ent638_2744): LrgA family protein
  yohK (Ent638_2745): LrgB family protein
Operon yqeF
  Site: CTTTGTGATTAAACTCACTTAT at -94 (score 4.5)
  yqeF (Ent638_3299): Acetyl-CoA acetyltransferase (EC 2.3.1.9)
Operon rpiA
  Site: TAATGTGACACCGGTCACAGGG at -47 (score 3.8)
  rpiA (Ent638_3333): Ribose 5-phosphate isomerase A (EC 5.3.1.6)
Operon yrdA
  Sites: TTGTGTGAAGTGATTCACATCT at -222 (score 4.6); TAATGCGATCAAAGTCTTCTAT at -47 (score 3.6)
  yrdA (Ent638_3711): carbonic anhydrase, family 3
Operon igaA
  Site: TTGTGCGATATGACGCACGGTT at -287 (score 3.7)
  igaA (Ent638_3811): IgaA: a membrane protein that prevents overactivation of the Rcs regulatory system
Operon pdhR-aceE-aceF
  Sites: TTTACTGATTTCAATCAAAACC at -120 (score 3.2); TATTGTATTTTCTGGCGAAAAT at -77 (score 3.1); TTTAGCGATACGAATATGAAAT at -68 (score 3)
  pdhR (Ent638_0659): Transcriptional repressor for pyruvate dehydrogenase complex
  aceE (Ent638_0660): Pyruvate dehydrogenase E1 component (EC 1.2.4.1)
  aceF (Ent638_0661): Dihydrolipoamide acetyltransferase component of pyruvate dehydrogenase complex (EC 2.3.1.12)
Operon rpoS
  Site: TACGGTAATCTTATTATCATAA at -273 (score 3.3)
  rpoS (Ent638_3212): RNA polymerase sigma factor RpoS
Operon adhE
  Site: TAAATTGATTCAGATCATGTTT at -253 (score 4.1)
  adhE (Ent638_2304): Alcohol dehydrogenase (EC 1.1.1.1); Acetaldehyde dehydrogenase (EC 1.2.1.10)
Operon sbmC
  Sites: TCGTGCGAGTCTGCTCGCATAA at -97 (score 3.6); ATATTTGCTGCACATAAAGAAT at -65 (score 3.6)
  sbmC (Ent638_2577): DNA gyrase inhibitor
Operon galS
  Sites: GATAACGATCTGGATCACAATC at -160 (score 3.4); CTGTGTGAGCTTCTTCACGTAG at -109 (score 4.1)
  galS (Ent638_2751): Mgl repressor and galactose ultrainduction factor GalS, HTH-type transcriptional regulator
Operon gdhA
  Site: AATTTTCACTTGCCTCGCAAAG at -110 (score 3.3)
  gdhA (Ent638_1685): NADP-specific glutamate dehydrogenase (EC 1.4.1.4)
Operon azuC
  Sites: AACTGTGATGTGCATCACATAA at -53 (score 5.4); TGATGTGCATCACATAATCATT at -48 (score 3.2); TTTTGTGACTCTGGTCATATTA at -23 (score 4.7)
  azuC (Ent638_2481): hypothetical protein
Operon hupB
  Site: AATAGTGACCTCGCGCAAAGAG at -215 (score 3.7)
  hupB (Ent638_0907): HU, DNA-binding transcriptional regulator, beta subunit
Operon lsrR-ydeV
  Site: TTTATTGATTAGGATCCAATTC at -122 (score 3.4)
  lsrR (Ent638_3537): LsrR, transcriptional repressor of lsr operon
  ydeV (Ent638_3538): putative kinase
Operon fepA-entD
  Site: TATTTTGTTTCAGGACAAATTT at -228 (score 3.6)
  fepA (Ent638_1116): iron-enterobactin outer membrane transporter
  entD (Ent638_1115): 4'-phosphopantetheinyl transferase (EC 2.7.8.-) [enterobactin] siderophore
Operon serC-aroA
  Site: TTGTGTGACGGTGGACACATTT at -119 (score 4.4)
  serC (Ent638_1427): Phosphoserine aminotransferase (EC 2.6.1.52)
  aroA (Ent638_1428): 5-Enolpyruvylshikimate-3-phosphate synthase (EC 2.5.1.19)
Operon trg
  Site: AAGTGTGACCCACCTGGCGCTT at -110 (score 3.5)
  trg (Ent638_1961): Methyl-accepting chemotaxis protein III (ribose and galactose chemoreceptor protein)
Operon metK
  Site: TAATGCGAGCGATATCAAAAAA at -199 (score 4.4)
  metK (Ent638_3346): S-adenosylmethionine synthetase (EC 2.5.1.6)
Operon argC-argB-argH
  Site: AAATGTGAATAAAAATACACTA at -44 (score 3.8)
  argC (Ent638_4028): N-acetyl-gamma-glutamyl-phosphate reductase (EC 1.2.1.38)
  argB (Ent638_4027): Acetylglutamate kinase (EC 2.7.2.8)
  argH (Ent638_4026): Argininosuccinate lyase (EC 4.3.2.1)
Operon cyaA
  Site: AGGTGTTAGATTGATCACGTTT at -158 (score 4)
  cyaA (Ent638_3986): Adenylate cyclase (EC 4.6.1.1)
Operon uhpT
  Site: AATCGTGATGTGCCTCACCTTT at -150 (score 5.1)
  uhpT (Ent638_0030): Hexose phosphate transport protein UhpT
Operon aldB
  Site: ATCCGTGATTCCTGTCGTAAAG at -93 (score 3.4)
  aldB (Ent638_0143): Aldehyde dehydrogenase B (EC 1.2.1.22)
Operon ugpB-ugpA-ugpE-ugpC-ugpQ
  Sites: AGTTATTATTCCCGCCACATTA at -162 (score 3.5); TCATGTTACCTCGCGAGCATAA at -58 (score 3.2)
  ugpB (Ent638_3856): Glycerol-3-phosphate ABC transporter, periplasmic glycerol-3-phosphate-binding protein (TC 3.A.1.1.3)
  ugpA (Ent638_3855): SN-glycerol-3-phosphate transport system permease protein UgpA (TC 3.A.1.1.3)
  ugpE (Ent638_3854): SN-glycerol-3-phosphate transport system permease protein UgpE (TC 3.A.1.1.3)
  ugpC (Ent638_3853): SN-glycerol-3-phosphate transport ATP-binding protein UgpC (TC 3.A.1.1.3)
  ugpQ (Ent638_3852): Glycerophosphoryl diester phosphodiesterase (EC 3.1.4.46)
Operon gntT
  Site: TAACATGACCTGTGTCTCATAA at -236 (score 4.1)
  gntT (Ent638_3828): gluconate transporter
Operon nirB-nirD-nirC
  Site: GTATTTGATTTGCATCAATAAG at -76 (score 3.3)
  nirB (Ent638_3793): nitrite reductase (NAD(P)H) subunit
  nirD (Ent638_3794): nitrite reductase small subunit
  nirC (Ent638_3795): nitrite transporter NirC
Operon hupA
  Site: AAACGTGATTTAACGCCTGTTT at -179 (score 3.5)
  hupA (Ent638_0213): DNA-binding protein HU-alpha (HU-2)
Operon dcuB
  Site: AAATCTGATCTGGCTCCCAGCC at -81 (score 3.3)
  dcuB (Ent638_2479): C4-dicarboxylate transporter DcuB
Operon mtlA-mtlD-mtlR
  Sites: TATTTTTTTCATACTCTCATTT at -224 (score 3.4); TTTTGTGATGGCGATCACCTCA at -205 (score 4.8); TTGCGTGATGCAGATCACACAA at -161 (score 5.1)
  mtlA (Ent638_0136): PTS system, mannitol-specific IIC component (EC 2.7.1.69) / PTS system, mannitol-specific IIB component (EC 2.7.1.69) / PTS system, mannitol-specific IIA component (EC 2.7.1.69)
  mtlD (Ent638_0135): Mannitol-1-phosphate 5-dehydrogenase (EC 1.1.1.17)
  mtlR (Ent638_0134): Mannitol operon repressor

Biological process: Carbon catabolism
Effector: Cyclic 3',5'-AMP
Regulator family: CRP
Regulator locus tag: Ent638_3784
Regulog: Crp - Enterobacteriales
